Kinetic measurements of one enzymatic reaction
Hordeum vulgare: leucyl aminopeptidase (EC 3.4.11.1). Source: Purification and partial characterization of barley leucine aminopeptidase (PMID 16659173).
  forward direction; activated by Mg2+; pH 9.2, 30 °C; specific enz. activity 0.002433 mol s^-1 g^-1, concentration(Mg2+) 0.002 M, Km(Met-Leu-Gly) 0.00016 M

Reaction: H2O + Met-Leu-Gly <-> L-Methionine + L-Leucylglycine (SABIO-RK)